Candidate Homo sapiens genes, from OCR of the figure and alias matching: PGK1, FOSL1, DNMT1, DNMT3A, POLD1, DNMT3B, HIF1A

Caption: PGK1 involvement in drug resistance. A. Sustained drug treatment leads to tumor starvation and intratumoral hypoxia. B. P-glycoprotein encoded by MDR1 induces multidrug resistance through the ATP-dependent efflux of lipophilic anticancer drugs. C. PGK1 induces chemoresistance of cancer cells by upregulating autophagy. D. PGK1 facilities chemoresistance by triggering HSP90/ERK pathway mediated DNA repair and methylation. E. PGK1 causes drug resistance by scavenging ROS and inhibiting ROS-stimulated apoptosis.
Paper: PGK1-mediated cancer progression and drug resistance. Yu He, et al. Am J Cancer Res. 2019;9(11):2280-2302. PMC6895440, Figure 3
Pathway figure: PGK1 involvement in drug resistance
